RHEA:17841: [Skp1-protein]-hydroxyproline N-acetylglucosaminyltransferase

Enzyme classification: EC 2.4.1.229, [Skp1-protein]-hydroxyproline N-acetylglucosaminyltransferase
Equation: trans-4-hydroxy-L-prolyl-[Skp1 protein] + UDP-N-acetyl-alpha-D-glucosamine = O-(N-acetyl-alpha-D-glucosaminyl)-trans-4-hydroxy-L-prolyl-[Skp1 protein] + UDP + H(+)
Participants:
- trans-4-hydroxy-L-prolyl-[Skp1 protein]: GENERIC:12266; reactive part trans-4-hydroxy-L-proline residue (CHEBI:61965)
- UDP-N-acetyl-alpha-D-glucosamine [UDP-N-acetyl-α-D-glucosamine(2−)]: CHEBI:57705; formula C17H25N3O17P2, charge -2; SMILES CC(=O)N[C@H]1[C@@H](OP(=O)([O-])OP(=O)([O-])OC[C@H]2O[C@@H](n3ccc(=O)[nH]c3=O)[C@H](O)[C@@H]2O)O[C@H](CO)[C@@H](O)[C@@H]1O
- O-(N-acetyl-alpha-D-glucosaminyl)-trans-4-hydroxy-L-prolyl-[Skp1 protein]: GENERIC:12332; reactive part O(4)-(N-acetyl-alpha-D-galactosamine)-trans-4-hydroxy-L-proline residue (CHEBI:90975)
- UDP [UDP(3−)]: CHEBI:58223; formula C9H11N2O12P2, charge -3; SMILES O=c1ccn([C@@H]2O[C@H](COP(=O)([O-])OP(=O)([O-])[O-])[C@@H](O)[C@H]2O)c(=O)[nH]1
- H(+) [hydron]: CHEBI:15378; formula H, charge 1; SMILES [H+]
Reaction SMILES (left to right): *C(=O)[C@@H]1C[C@@H](O)CN1*.CC(=O)N[C@H]1[C@@H](OP(=O)([O-])OP(=O)([O-])OC[C@H]2O[C@@H](N3C=CC(=O)NC3=O)[C@H](O)[C@@H]2O)O[C@H](CO)[C@@H](O)[C@@H]1O>>*C(=O)[C@@H]1C[C@@H](O[C@H]2O[C@H](CO)[C@H](O)[C@H](O)[C@H]2NC(C)=O)CN1*.O=C1C=CN([C@@H]2O[C@H](COP(=O)([O-])OP(=O)([O-])[O-])[C@@H](O)[C@H]2O)C(=O)N1.[H+]
Status: approved, chemically balanced.
Gene Ontology function: GO:0033830 Skp1-protein-hydroxyproline N-acetylglucosaminyltransferase activity
Cross-references: MetaCyc 2.4.1.229-RXN

Enzymes curated in Swiss-Prot (1 proteins, 1 organisms):
- Dictyostelium discoideum (Social amoeba): gnt1, [Skp1-protein]-hydroxyproline N-acetylglucosaminyltransferase (Q8T1C6; experimental; PMID:10593934)

Literature: PMID:10593934, PMID:12244115, PMID:11886837
